MIBiG BGC0000428: sibiromycin

Organism: Streptosporangium sibiricum (NCBI taxon 457432)
Biosynthetic class: NRPS, Type I
Locus: FJ768674.1
Annotation: completeness unknown, quality questionable.

Compounds
- sibiromycin: C24H33N3O7, 475.2319 Da; SMILES CN[C@H]1[C@H](C)O[C@@H](OC2=CC3=C(N[C@H](O)[C@@H]4CC(\C=C\C)=CN4C3=O)C(O)=C2C)[C@H](O)[C@]1(C)O; bioactivity: antibacterial, cytotoxic; database ids npatlas:NPA01741, pubchem:6437361

Genes, in cluster order
- sibA (ACN39724.1; 298 aa, + strand): SibA. predicted role: regulatory
- sibB (ACN39725.1; 93 aa, + strand): SibB
- sibC (ACN39726.1; 476 aa, - strand): SibC. predicted role: other
- sibD (ACN39727.1; 1503 aa, - strand): SibD. predicted role: biosynthetic; domain order Condensation_LCL - AMP-binding - PCP - TD
- sibE (ACN39728.1; 596 aa, - strand): SibE. predicted role: biosynthetic, additional; domain order AMP-binding - PP-binding
- sibF (ACN39729.1; 770 aa, - strand): SibF. predicted role: transport
- sibG (ACN39730.1; 351 aa, - strand): SibG. predicted role: biosynthetic, additional
- sibH (ACN39731.1; 392 aa, - strand): SibH. predicted role: biosynthetic, additional; domains MGT
- sibI (ACN39732.1; 331 aa, - strand): SibI. predicted role: biosynthetic, additional; domains NTP_transf_3
- sibJ (ACN39733.1; 193 aa, - strand): SibJ. predicted role: biosynthetic, additional; domains dTDP_sugar_isom
- sibK (ACN39734.1; 273 aa, - strand): SibK
- sibL (ACN39735.1; 344 aa, - strand): SibL. predicted role: biosynthetic, additional
- sibM (ACN39736.1; 416 aa, - strand): SibM
- sibN (ACN39737.1; 389 aa, - strand): SibN. predicted role: biosynthetic, additional; domain order Aminotran_1_2
- sibO (ACN39738.1; 245 aa, - strand): SibO
- sibP (ACN39739.1; 261 aa, - strand): SibP
- sibQ (ACN39740.1; 393 aa, - strand): SibQ. predicted role: biosynthetic, additional; domain order Aminotran_5
- sibR (ACN39741.1; 250 aa, + strand): SibR
- sibS (ACN39742.1; 299 aa, - strand): SibS
- sibT (ACN39743.1; 292 aa, - strand): SibT. predicted role: biosynthetic, additional
- sibU (ACN39744.1; 317 aa, - strand): SibU
- sibV (ACN39745.1; 151 aa, - strand): SibV
- sibW (ACN39746.1; 491 aa, + strand): SibW. predicted role: biosynthetic, additional
- sibX (ACN39747.1; 390 aa, + strand): SibX
- sibY (ACN39748.1; 597 aa, - strand): SibY. predicted role: biosynthetic, additional
- sibZ (ACN39749.1; 336 aa, + strand): SibZ. predicted role: biosynthetic, additional

References: PMID 19270142